Relations of Homo sapiens SLC25A4 in Comparative Toxicogenomics Database, through Pathway Commons
Pathway Commons computed the links between genes from records about chemicals. Many just mean that two genes share a chemical or a treatment in the cited papers.

SLC25A4 has its expression controlled by FGF2 [PMID 37664457]; NOG [PMID 27188386]; TGFB1 [PMID 30165855].
SLC25A4 has its state changed by AQP7 [PMID 11972053, 32406909]; AQP9 [PMID 11972053, 19341753, 32406909]; AS3MT [PMID 28537708, 32406909]; CTSL [PMID 23968587, 32406909]; GSTO1 [PMID 16930657, 32406909]; PNP [PMID 12928150, 19248796, 32406909]; SLCO1B1 [PMID 16479312, 32406909].
SLC25A4 is affected by 17beta-estradiol [PMID 30165855]; Arsenic [PMID 32525701]; Arsenic Trioxide [PMID 25258189]; Bisphenol B [PMID 34186270]; CD437 [PMID 26746582]; CGP 52608 [PMID 28238834]; Delta(9)-tetrahydrocannabinol [PMID 29691375]; Lactic Acid [PMID 30851411]; S-(1,2-dichlorovinyl)-L-cysteine [PMID 35811015]; Vitamin E [PMID 19244175]; antimycin A [PMID 33512557]; arsenite(3-) [PMID 32406909]; atrazine [PMID 22378314]; azoxystrobin [PMID 33512557]; bisphenol A [PMID 29275510, 30816183, 31601247, 32145629, 34186270, 37567409 and 1 more]; cadmium atom [PMID 24376830]; calcitriol [PMID 16002434, 21592394]; closantel [PMID 26746582]; copper(II) sulfate [PMID 19549813]; crocidolite asbestos [PMID 29523930]; cyclosporin A [PMID 19770486, 20106945]; deguelin [PMID 33512557]; dorsomorphin [PMID 27188386]; doxorubicin [PMID 29385562, 29803840]; folic acid [PMID 27293554].
SLC25A4 is affected by formaldehyde [PMID 27664576]; fulvestrant [PMID 31601247]; ivermectin [PMID 32959892]; lead(0) [PMID 28903495]; okadaic acid [PMID 22788371]; paclitaxel [PMID 15000894]; paracetamol [PMID 25704631]; perfluorooctanoic acid [PMID 26879310]; temozolomide [PMID 31758290]; testosterone [PMID 21592394]; thapsigargin [PMID 22378314]; trichostatin A [PMID 28542535]; triclosan [PMID 30510588]; tunicamycin [PMID 22378314]; valproic acid [PMID 15901671, 23179753, 25979313, 26272509, 27188386, 29154799].
SLC25A4 is in a complex with G3BP1; RORA.